Reaction: NADH (MNXM10) + H(+) (MNXM1) + 3-hydroxypyruvate (MNXM392) = (R)-glycerate (MNXM1136254) + NAD(+) (MNXM8)
Mass and charge balanced.
Compounds:
- NADH (MNXM10; chebi:57945), C21H27N7O14P2, charge -2, SMILES NC(=O)C1=CN([C@@H]2O[C@H](COP(=O)([O-])OP(=O)([O-])OC[C@H]3O[C@@H](N4C=NC5=C4N=CN=C5N)[C@H](O)[C@@H]3O)[C@@H](O)[C@H]2O)C=CC1
- H(+) (MNXM1; mnx:PROTON), H, charge 1, SMILES [H+]
- 3-hydroxypyruvate (MNXM392; chebi:17180), C3H3O4, charge -1, SMILES O=C([O-])C(=O)CO
- (R)-glycerate (MNXM1136254; chebi:16659), C3H5O4, charge -1, SMILES O=C([O-])[C@H](O)CO
- NAD(+) (MNXM8; chebi:57540), C21H26N7O14P2, charge -1, SMILES NC(=O)C1=CC=C[N+]([C@@H]2O[C@H](COP(=O)([O-])OP(=O)([O-])OC[C@H]3O[C@@H](N4C=NC5=C4N=CN=C5N)[C@H](O)[C@@H]3O)[C@@H](O)[C@H]2O)=C1

The same reaction in each source database:
- BiGG: Nicotinamide adenine dinucleotide + (R)-Glycerate = H+ + Nicotinamide adenine dinucleotide - reduced + Hydroxypyruvate
- BiGG: (R)-Glycerate + Nicotinamide adenine dinucleotide = H+ + Hydroxypyruvate + Nicotinamide adenine dinucleotide - reduced
- BiGG: H+ + Hydroxypyruvate + Nicotinamide adenine dinucleotide - reduced = (R)-Glycerate + Nicotinamide adenine dinucleotide
- KEGG: D-Glycerate + NAD+ <=> Hydroxypyruvate + NADH + H+
- MetaCyc: D-glycerate + NAD+ <=> H+ + 3-hydroxypyruvate + NADH
- Rhea: (R)-glycerate + NAD(+) = 3-hydroxypyruvate + NADH + H(+)
- Rhea: glycerate + NAD(+) = 3-hydroxypyruvate + NADH + H(+)
- SABIO-RK: NAD+ + D-Glycerate = NADH + H+ + 3-Hydroxypyruvate
- SABIO-RK: NADH + H+ + 3-Hydroxypyruvate = NAD+ + Glycerate
- ModelSEED: NAD + Glycerate = NADH + H+ + Hydroxypyruvate
- VMH: h + Nicotinamide adenine dinucleotide - reduced + 3-hydroxypyruvate => Nicotinamide adenine dinucleotide + D-glycerate

Names: Glycerate dehydrogenase, mitochondrial; Hydroxypyruvate reductase (NADH); D-glycerate:NAD+ 2-oxidoreductase; D-Glycerate:NAD+ 2-oxidoreductase; (R)-glycerate:NAD+ oxidoreductase; D-glycerate dehydrogenase; Hydroxypyruvate dehydrogenase; Hydroxypyruvate reductase; R01388; glycerate dehydrogenase; hydroxypyruvate reductase; GLYCERATE-DEHYDROGENASE-RXN.d; GLYCERATE-DEHYDROGENASE-RXN.x; HYDROXYPYRUVATE-REDUCTASE-RXN.m.chlamyexp.NAD_NADH; glyoxylate reductase; L-lactate dehydrogenase; D-lactate dehydrogenase; L-serine 3-dehydrogenase (NAD(+))
EC numbers: 1.1; 1.1.1.26 (glyoxylate reductase); 1.1.1.27 (L-lactate dehydrogenase); 1.1.1.28 (D-lactate dehydrogenase); 1.1.1.29 (glycerate dehydrogenase); 1.1.1.387 (L-serine 3-dehydrogenase (NAD(+))); 1.1.1.81 (hydroxypyruvate reductase)
Source identifiers: BiGG GLYCDH_1, BiGG HPYRRx, BiGG HPYRRx_1, KEGG R01388, MetaCyc GLYCERATE-DEHYDROGENASE-RXN, Rhea 17905, Rhea 81639, SABIO-RK 426, SABIO-RK 9902, ModelSEED rxn01011, ModelSEED rxn19849, ModelSEED rxn27900, ModelSEED rxn27943, VMH GLYD
MetaNetX MNXR100325
